# Piritramide Predicted Metabolism Pathway (SMP0174721, PW176399)

Organism: Homo sapiens
Category: Metabolite Pathway / Metabolic

## Summary
Metabolites of Piritramide are predicted with biotransformer.

## Proteins
Cytochrome P450 3A4 (CYP3A4, P08684)

## Compounds and other labels in the diagram
Liver; Piritramide

## References
PMID 35536252, PMID 11181494, PMID 3460094, PMID 3267210